HNRNPAB: pathway-derived functional interactions
Reactome functional interaction network. Organism: Homo sapiens.

- HNRNPAB is acted on by [expression control] BCL3, E2F1, NFYB, SP1.